Automatic matches of the figure's words to Homo sapiens gene names (unchecked): LGR6, SOD2, IL16

Caption: Schematic diagram depicting serum MaR1 levels in human and the mechanism by which MaR1 suppresses inflammation induced by high glucose via LGR6-mediated cAMP-SOD2 antioxidant pathway.
Paper: Maresin 1 Alleviates Diabetic Kidney Disease via LGR6-Mediated cAMP-SOD2-ROS Pathway. Xinyue Li, et al. Oxid Med Cell Longev. 2022;2022:7177889. PMC9042615, F7
Pathway figure: Maresin 1 Alleviates Diabetic Kidney Disease via LGR6-Mediated cAMP-SOD2-ROS Pathway
